EC 1.3.1.98: UDP-N-acetylmuramate dehydrogenase

Reaction catalysed:
- UDP-N-acetyl-alpha-D-muramate + NADP(+) = UDP-N-acetyl-3-O-(1-carboxyvinyl)-alpha-D-glucosamine + NADPH + H(+)
Other names: UDP-GlcNAc-enoylpyruvate reductase; UDP-N-acetylenolpyruvoylglucosamine reductase; UDP-N-acetylglucosamine-enoylpyruvate reductase; uridine diphosphoacetylpyruvoylglucosamine reductase; uridine diphospho-N-acetylglucosamine-enolpyruvate reductase
Comments:
- NADH can to a lesser extent replace NADPH.
- Formerly EC 1.1.1.158.
Class: Oxidoreductases (EC 1.-.-.-) > Acting on the CH-CH group of donors (EC 1.3.-.-) > With NAD(+) or NADP(+) as acceptor (EC 1.3.1.-)
Rhea reactions: UDP-N-acetyl-alpha-D-muramate + NADP(+) = UDP-N-acetyl-3-O-(1-carboxyvinyl)-alpha-D-glucosamine + NADPH + H(+) (RHEA:12248)
Cofactors recorded on its proteins: FAD (472)
Pathways recorded on its proteins:
- Cell wall biogenesis; peptidoglycan biosynthesis (472)

Swiss-Prot proteins (472 in 465 organisms):
- Acaryochloris marina (strain MBIC 11017): murB (B0CCD5)
- Acetivibrio thermocellus (strain ATCC 27405 / DSM 1237 / JCM 9322 / NBRC 103400 / NCIMB 10682 / NRRL B-4536 / VPI 7372) (Clostridium thermocellum): murB (A3DBM4)
- Acidiphilium cryptum (strain JF-5): murB (A5FUL2)
- Acinetobacter baumannii (strain AYE): murB (B0V744)
- Acinetobacter baumannii (strain SDF): murB (B0VRK7)
- Acinetobacter baylyi (strain ATCC 33305 / BD413 / ADP1): murB (Q6FAZ1)
- Agathobacter rectalis (strain ATCC 33656 / DSM 3377 / JCM 17463 / KCTC 5835 / VPI 0990) (Eubacterium rectale): murB (C4ZEG7)
- Agrobacterium fabrum (strain C58 / ATCC 33970) (Agrobacterium tumefaciens (strain C58)): murB (Q8UDN0)
- Alcanivorax borkumensis (strain ATCC 700651 / DSM 11573 / NCIMB 13689 / SK2): murB (Q0VQP1)
- Aliivibrio fischeri (strain ATCC 700601 / ES114) (Vibrio fischeri): murB (Q5E225)
- Alkalilimnicola ehrlichii (strain ATCC BAA-1101 / DSM 17681 / MLHE-1): murB (Q0A6K4)
- Alkaliphilus metalliredigens (strain QYMF): murB (A6TVF6)
- Alkaliphilus oremlandii (strain OhILAs) (Clostridium oremlandii (strain OhILAs)): murB (A8MLW8)
- Amoebophilus asiaticus (strain 5a2): murB (B3ETU4)
- Anaeromyxobacter dehalogenans (strain 2CP-C): murB (Q2IG34)
- Anaeromyxobacter dehalogenans (strain ATCC BAA-258 / DSM 21875 / 2CP-1): murB (B8J8F0)
- Anaeromyxobacter sp. (strain Fw109-5): murB (A7HH69)
- Anaeromyxobacter sp. (strain K): murB (B4UES3)
- Anaplasma marginale (strain Florida): murB (B9KIR5)
- Anaplasma marginale (strain St. Maries): murB (Q5PAK9)
- Anoxybacillus flavithermus (strain DSM 21510 / WK1): murB (B7GGI1)
- Aquifex aeolicus (strain VF5): murB (O66805)
- Aromatoleum aromaticum (strain DSM 19018 / LMG 30748 / EbN1) (Azoarcus sp. (strain EbN1)): murB (Q5P3R2)
- Azoarcus olearius: murB (A1KBU9)
- Azorhizobium caulinodans (strain ATCC 43989 / DSM 5975 / JCM 20966 / LMG 6465 / NBRC 14845 / NCIMB 13405 / ORS 571): murB (A8HZA5)
- Bacillus anthracis: murB1 (Q81WD1), murB2 (Q81XC5)
- Bacillus cereus (strain ATCC 10987 / NRS 248): murB1 (Q732F9), murB2 (Q72Y09)
- Bacillus cereus (strain ATCC 14579 / DSM 31 / CCUG 7414 / JCM 2152 / NBRC 15305 / NCIMB 9373 / NCTC 2599 / NRRL B-3711): murB1 (Q819Q4), murB2 (Q815R9)
- Bacillus cereus (strain ZK / E33L): murB1 (Q636B7), murB2 (Q631P8)
- Bacillus licheniformis: murB (Q45305)
- Bacillus licheniformis (strain ATCC 14580 / DSM 13 / JCM 2505 / CCUG 7422 / NBRC 12200 / NCIMB 9375 / NCTC 10341 / NRRL NRS-1264 / Gibson 46): murB (Q65JX9)
- Bacillus pumilus (strain SAFR-032): murB (A8FCY2)
- Bacillus subtilis (strain 168): murB (P18579)
- Bacillus thuringiensis subsp. konkukian (strain 97-27): murB1 (Q6HEQ5), murB2 (Q6HBI9)
- Bacillus velezensis (strain DSM 23117 / BGSC 10A6 / LMG 26770 / FZB42) (Bacillus amyloliquefaciens subsp. plantarum): murB (A7Z4E6)
- Bacteroides fragilis (strain ATCC 25285 / DSM 2151 / CCUG 4856 / JCM 11019 / LMG 10263 / NCTC 9343 / Onslow / VPI 2553 / EN-2): murB (Q5LBG5)
- Bacteroides fragilis (strain YCH46): murB (Q64RZ8)
- Bacteroides thetaiotaomicron (strain ATCC 29148 / DSM 2079 / JCM 5827 / CCUG 10774 / NCTC 10582 / VPI-5482 / E50): murB (Q8A806)
- Bartonella bacilliformis (strain ATCC 35685 / KC583 / Herrer 020/F12,63): murB (A1UTC3)
- Bartonella henselae (strain ATCC 49882 / DSM 28221 / CCUG 30454 / Houston 1) (Rochalimaea henselae): murB (Q6G2Q7)
- Bartonella quintana (strain Toulouse) (Rochalimaea quintana): murB (Q6G126)
- Bartonella tribocorum (strain DSM 28219 / CCUG 45778 / CIP 105476 / IBS 506): murB (A9IWA3)
- Bdellovibrio bacteriovorus (strain ATCC 15356 / DSM 50701 / NCIMB 9529 / HD100): murB (P61433)
- Beijerinckia indica subsp. indica (strain ATCC 9039 / DSM 1715 / NCIMB 8712): murB (B2IGG2)
- Blochmanniella floridana: murB (Q7VQF2)
- Blochmanniella pennsylvanica (strain BPEN): murB (Q493L3)
- Bordetella bronchiseptica (strain ATCC BAA-588 / NCTC 13252 / RB50) (Alcaligenes bronchisepticus): murB (Q7WGH4)
- Bordetella parapertussis (strain 12822 / ATCC BAA-587 / NCTC 13253): murB (Q7W509)
- Bordetella pertussis (strain Tohama I / ATCC BAA-589 / NCTC 13251): murB (Q9X6Y8)
- Borrelia garinii subsp. bavariensis (strain ATCC BAA-2496 / DSM 23469 / PBi) (Borreliella bavariensis): murB (Q660S4)
- Borreliella burgdorferi (strain ATCC 35210 / DSM 4680 / CIP 102532 / B31) (Borrelia burgdorferi): murB (O51544)
- Bradyrhizobium diazoefficiens (strain JCM 10833 / BCRC 13528 / IAM 13628 / NBRC 14792 / USDA 110): murB (Q89FU9)
- Bradyrhizobium sp. (strain BTAi1 / ATCC BAA-1182): murB (A5EPK0)
- Bradyrhizobium sp. (strain ORS 278): murB (A4YZK1)
- Brucella abortus (strain 2308): murB (Q2YLY7)
- Brucella abortus (strain S19): murB (B2S6Q2)
- Brucella abortus biovar 1 (strain 9-941): murB (Q57C80)
- Brucella anthropi (strain ATCC 49188 / DSM 6882 / CCUG 24695 / JCM 21032 / LMG 3331 / NBRC 15819 / NCTC 12168 / Alc 37) (Ochrobactrum anthropi): murB (A6WZQ8)
- Brucella canis (strain ATCC 23365 / NCTC 10854 / RM-666): murB (A9M688)
- Brucella melitensis biotype 1 (strain ATCC 23456 / CCUG 17765 / NCTC 10094 / 16M): murB (Q8YI64)
- Brucella melitensis biotype 2 (strain ATCC 23457): murB (C0RE68)
- Brucella ovis (strain ATCC 25840 / 63/290 / NCTC 10512): murB (A5VRH5)
- Brucella suis (strain ATCC 23445 / NCTC 10510): murB (B0CHL8)
- Brucella suis biovar 1 (strain 1330): murB (Q8FZP4)
- Buchnera aphidicola subsp. Acyrthosiphon pisum (strain APS) (Acyrthosiphon pisum symbiotic bacterium): murB (P57153)
- Buchnera aphidicola subsp. Baizongia pistaciae (strain Bp): murB (P59450)
- Buchnera aphidicola subsp. Schizaphis graminum (strain Sg): murB (Q8KA63)
- Burkholderia ambifaria (strain ATCC BAA-244 / DSM 16087 / CCUG 44356 / LMG 19182 / AMMD) (Burkholderia cepacia (strain AMMD)): murB (Q0BCG5)
- Burkholderia ambifaria (strain MC40-6): murB (B1YVE7)
- Burkholderia cenocepacia (strain HI2424): murB (A0K9X7)
- Burkholderia lata (strain ATCC 17760 / DSM 23089 / LMG 22485 / NCIMB 9086 / R18194 / 383): murB (Q39DI6)
- Burkholderia mallei (strain ATCC 23344): murB (Q62M77)
- Burkholderia mallei (strain NCTC 10229): murB (A2S948)
- Burkholderia mallei (strain NCTC 10247): murB (A3MHG6)
- Burkholderia mallei (strain SAVP1): murB (A1V1B7)
- Burkholderia multivorans (strain ATCC 17616 / 249): murB (A9AGJ5)
- Burkholderia orbicola (strain AU 1054): murB (Q1BU59)
- Burkholderia orbicola (strain MC0-3): murB (B1JXG4)
- Burkholderia pseudomallei (strain 1106a): murB (A3NS80)
- Burkholderia pseudomallei (strain 1710b): murB (Q3JVB9)
- Burkholderia pseudomallei (strain 668): murB (A3N6J6)
- Burkholderia pseudomallei (strain K96243): murB (Q63WM3)
- Burkholderia thailandensis (strain ATCC 700388 / DSM 13276 / CCUG 48851 / CIP 106301 / E264): murB (Q2T0L2)
- Burkholderia vietnamiensis (strain G4 / LMG 22486) (Burkholderia cepacia (strain R1808)): murB (A4JH86)
- Caldanaerobacter subterraneus subsp. tengcongensis (strain DSM 15242 / JCM 11007 / NBRC 100824 / MB4) (Thermoanaerobacter tengcongensis): murB (Q8R8Z6)
- Caldicellulosiruptor bescii (strain ATCC BAA-1888 / DSM 6725 / KCTC 15123 / Z-1320) (Anaerocellum thermophilum): murB (B9MN03)
- Caldicellulosiruptor saccharolyticus (strain ATCC 43494 / DSM 8903 / Tp8T 6331): murB (A4XIM9)
- Campylobacter jejuni (strain RM1221): murB (Q5HSB7)
- Campylobacter jejuni subsp. jejuni serotype O:2 (strain ATCC 700819 / NCTC 11168): murB (Q9PM01)
- Carboxydothermus hydrogenoformans (strain ATCC BAA-161 / DSM 6008 / Z-2901): murB (Q3AAE8)
- Caulobacter sp. (strain K31): murB (B0T826)
- Caulobacter vibrioides (strain ATCC 19089 / CIP 103742 / CB 15) (Caulobacter crescentus): murB (Q9A5A7)
- Caulobacter vibrioides (strain NA1000 / CB15N) (Caulobacter crescentus): murB (B8H085)
- Cereibacter sphaeroides (strain ATCC 17023 / DSM 158 / JCM 6121 / CCUG 31486 / LMG 2827 / NBRC 12203 / NCIMB 8253 / ATH 2.4.1.) (Rhodobacter sphaeroides): murB (Q3J4L9)
- Cereibacter sphaeroides (strain ATCC 17025 / ATH 2.4.3) (Rhodobacter sphaeroides): murB (A4WQD8)
- Cereibacter sphaeroides (strain ATCC 17029 / ATH 2.4.9) (Rhodobacter sphaeroides): murB (A3PHT1)
- Cereibacter sphaeroides (strain KD131 / KCTC 12085) (Rhodobacter sphaeroides): murB (B9KNK2)
- Chelativorans sp. (strain BNC1): murB (Q11GS7)
- Chlamydia abortus (strain DSM 27085 / S26/3) (Chlamydophila abortus): murB (Q5L5A3)
- Chlamydia caviae (strain ATCC VR-813 / DSM 19441 / 03DC25 / GPIC) (Chlamydophila caviae): murB (Q822B0)
- Chlamydia felis (strain Fe/C-56) (Chlamydophila felis): murB (Q255M5)
- Chlamydia muridarum (strain MoPn / Nigg): murB (Q9PL89)
- Chlamydia pneumoniae (Chlamydophila pneumoniae): murB (Q9Z6S1)
- Chlamydia trachomatis serovar A (strain ATCC VR-571B / DSM 19440 / HAR-13): murB (Q3KKK8)
- Chlamydia trachomatis serovar D (strain ATCC VR-885 / DSM 19411 / UW-3/Cx): murB (P0CD77)
- Chlamydia trachomatis serovar L2 (strain ATCC VR-902B / DSM 19102 / 434/Bu): murB (B0B960)
- Chlamydia trachomatis serovar L2b (strain UCH-1/proctitis): murB (B0BAT9)
- Chloroflexus aggregans (strain MD-66 / DSM 9485): murB (B8G5Y4)
- Chloroflexus aurantiacus (strain ATCC 29364 / DSM 637 / Y-400-fl): murB (B9LKI9)
- Chloroflexus aurantiacus (strain ATCC 29366 / DSM 635 / J-10-fl): murB (A9WG69)
- Chloroherpeton thalassium (strain ATCC 35110 / GB-78): murB (B3QWU0)
- Chromobacterium violaceum (strain ATCC 12472 / DSM 30191 / JCM 1249 / CCUG 213 / NBRC 12614 / NCIMB 9131 / NCTC 9757 / MK): murB (Q7NXN4)
- Clostridioides difficile (strain 630) (Peptoclostridium difficile): murB (Q180P9)
- Clostridium acetobutylicum (strain ATCC 824 / DSM 792 / JCM 1419 / IAM 19013 / LMG 5710 / NBRC 13948 / NRRL B-527 / VKM B-1787 / 2291 / W): murB (Q97LP4)
- Clostridium beijerinckii (strain ATCC 51743 / NCIMB 8052) (Clostridium acetobutylicum): murB (A6M2Y4)
- Clostridium botulinum (strain 657 / Type Ba4): murB (C3KV11)
- Clostridium botulinum (strain ATCC 19397 / Type A): murB (A7FYX2)
- Clostridium botulinum (strain Alaska E43 / Type E3): murB (B2UZY4)
- Clostridium botulinum (strain Eklund 17B / Type B): murB (B2TQS2)
- Clostridium botulinum (strain Hall / ATCC 3502 / NCTC 13319 / Type A): murB (A5I7A3)
- Clostridium botulinum (strain Kyoto / Type A2): murB (C1FMJ6)
- Clostridium botulinum (strain Langeland / NCTC 10281 / Type F): murB (A7GIX4)
- Clostridium botulinum (strain Loch Maree / Type A3): murB (B1L271)
- Clostridium botulinum (strain Okra / Type B1): murB (B1IFW4)
- Clostridium kluyveri (strain ATCC 8527 / DSM 555 / NBRC 12016 / NCIMB 10680 / K1): murB (A5N360)
- Clostridium kluyveri (strain NBRC 12016): murB (B9DWV2)
- Clostridium novyi (strain NT): murB (A0PYB4)
- Clostridium perfringens (strain 13 / Type A): murB (Q8XNI0)
- Clostridium perfringens (strain ATCC 13124 / DSM 756 / JCM 1290 / NCIMB 6125 / NCTC 8237 / Type A): murB (Q0TU88)
- Clostridium perfringens (strain SM101 / Type A): murB (Q0SW37)
- Clostridium tetani (strain Massachusetts / E88): murB (Q890Y6)
- Colwellia psychrerythraea (strain 34H / ATCC BAA-681) (Vibrio psychroerythus): murB (Q47UY2)
- Corynebacterium diphtheriae (strain ATCC 700971 / NCTC 13129 / Biotype gravis): murB (P61434)
- Corynebacterium glutamicum (strain ATCC 13032 / DSM 20300 / JCM 1318 / BCRC 11384 / CCUG 27702 / LMG 3730 / NBRC 12168 / NCIMB 10025 / NRRL B-2784 / 534): murB1 (Q8NTF4), murB2 (Q8NTB0)
- Corynebacterium glutamicum (strain R): murB (A4QB37)
- Corynebacterium jeikeium (strain K411): murB (Q4JSV7)
- Coxiella burnetii (strain CbuG_Q212) (Coxiella burnetii (strain Q212)): murB (B6J2Q1)
- Coxiella burnetii (strain CbuK_Q154) (Coxiella burnetii (strain Q154)): murB (B6J5K1)
- Coxiella burnetii (strain Dugway 5J108-111): murB (A9KER1)
- Coxiella burnetii (strain RSA 331 / Henzerling II): murB (A9NA46)
- Coxiella burnetii (strain RSA 493 / Nine Mile phase I): murB (Q83F16)
- Cupriavidus pinatubonensis (strain JMP 134 / LMG 1197) (Cupriavidus necator (strain JMP 134)): murB (Q46XL1)
- Cutibacterium acnes (strain DSM 16379 / KPA171202) (Propionibacterium acnes): murB (Q6A6J8)
- Dechloromonas aromatica (strain RCB): murB (Q47K28)
- Deinococcus geothermalis (strain DSM 11300 / CIP 105573 / AG-3a): murB (Q1IXV7)
- Deinococcus radiodurans (strain ATCC 13939 / DSM 20539 / JCM 16871 / CCUG 27074 / LMG 4051 / NBRC 15346 / NCIMB 9279 / VKM B-1422 / R1): murB (Q9RWN8)
- Desulforamulus reducens (strain ATCC BAA-1160 / DSM 100696 / MI-1) (Desulfotomaculum reducens): murB (A4J2B3)
- Desulfosudis oleivorans (strain DSM 6200 / JCM 39069 / Hxd3) (Desulfococcus oleovorans): murB (A8ZXW1)
- Desulfotalea psychrophila (strain LSv54 / DSM 12343): murB (Q6AJ55)
- Dinoroseobacter shibae (strain DSM 16493 / NCIMB 14021 / DFL 12): murB (A8LS61)
- Enterococcus faecalis (strain ATCC 700802 / V583): murB (Q830P3)
- Erythrobacter litoralis (strain HTCC2594): murB (Q2NCY8)
- Escherichia coli (strain K12): murB (P08373)
- Escherichia coli O157:H7: murB (Q8X711)
- Escherichia coli O6:H1 (strain CFT073 / ATCC 700928 / UPEC): murB (Q8FB88)
- Exiguobacterium artemiae (strain DSM 17290 / CCUG 55495 / CIP 109462 / JCM 13490 / 255-15) (Exiguobacterium sibiricum): murB (B1YJK3)
- Fervidobacterium nodosum (strain ATCC 35602 / DSM 5306 / Rt17-B1): murB (A7HJQ1)
- Flavobacterium johnsoniae (strain ATCC 17061 / DSM 2064 / JCM 8514 / BCRC 14874 / CCUG 350202 / NBRC 14942 / NCIMB 11054 / UW101) (Cytophaga johnsonae): murB (A5FNG4)
- Francisella tularensis subsp. tularensis (strain SCHU S4 / Schu 4): murB (Q5NFD4)
- Fusobacterium nucleatum subsp. nucleatum (strain ATCC 25586 / DSM 15643 / BCRC 10681 / CIP 101130 / JCM 8532 / KCTC 2640 / LMG 13131 / VPI 4355): murB (Q8RDQ3)
- Geobacillus kaustophilus (strain HTA426): murB (Q5L1H7)
- Geobacillus thermodenitrificans (strain NG80-2): murB (A4ILI2)
- Geobacter metallireducens (strain ATCC 53774 / DSM 7210 / GS-15): murB (Q39YL7)
- Geobacter sulfurreducens (strain ATCC 51573 / DSM 12127 / PCA): murB (P61435)
- Geotalea daltonii (strain DSM 22248 / JCM 15807 / FRC-32) (Geobacter daltonii): murB (B9M174)
- Geotalea uraniireducens (strain Rf4) (Geobacter uraniireducens): murB (A5G8J8)
- Gillisella ampelina (strain ATCC BAA-846 / DSM 112012 / S4) (Agrobacterium vitis): murB (B9JY52)
- Gloeobacter violaceus (strain ATCC 29082 / PCC 7421): murB (Q7NI66)
- Gluconobacter oxydans (strain 621H) (Gluconobacter suboxydans): murB (Q5FUJ3)
- Granulibacter bethesdensis (strain ATCC BAA-1260 / CGDNIH1): murB (Q0BV27)
- Haemophilus ducreyi (strain 35000HP / ATCC 700724): murB (Q7VPJ2)
- Haemophilus influenzae (strain 86-028NP): murB (Q4QNS0)
- Haemophilus influenzae (strain ATCC 51907 / DSM 11121 / KW20 / Rd): murB (P44605)
- Halalkalibacterium halodurans (strain ATCC BAA-125 / DSM 18197 / FERM 7344 / JCM 9153 / C-125) (Bacillus halodurans): murB (Q9K9T1)
- Helicobacter hepaticus (strain ATCC 51449 / 3B1): murB (Q7VJ12)
- Helicobacter pylori (strain ATCC 700392 / 26695) (Campylobacter pylori): murB (O25963)
- Helicobacter pylori (strain J99 / ATCC 700824) (Campylobacter pylori J99): murB (Q9ZJJ4)
- Heliobacterium modesticaldum (strain ATCC 51547 / Ice1): murB (B0TGC2)
- Hyphomonas neptunium (strain ATCC 15444): murB (Q0C566)
- Idiomarina loihiensis (strain ATCC BAA-735 / DSM 15497 / L2-TR): murB (Q5QY76)
- Jannaschia sp. (strain CCS1): murB (Q28NP1)
- Lachnoclostridium phytofermentans (strain ATCC 700394 / DSM 18823 / ISDg) (Clostridium phytofermentans): murB (A9KSS3)
- Lactiplantibacillus plantarum (strain ATCC BAA-793 / NCIMB 8826 / WCFS1) (Lactobacillus plantarum): murB (Q88YF4)
- Lactobacillus acidophilus (strain ATCC 700396 / NCK56 / N2 / NCFM): murB (Q5FL42)
- Lactobacillus delbrueckii subsp. bulgaricus (strain ATCC 11842 / DSM 20081 / BCRC 10696 / JCM 1002 / NBRC 13953 / NCIMB 11778 / NCTC 12712 / WDCM 00102 / Lb 14): murB (Q1GB18)
- Lactobacillus delbrueckii subsp. bulgaricus (strain ATCC BAA-365 / Lb-18): murB (Q04BG3)
- Lactobacillus gasseri (strain ATCC 33323 / DSM 20243 / BCRC 14619 / CIP 102991 / JCM 1131 / KCTC 3163 / NCIMB 11718 / NCTC 13722 / AM63): murB (Q042G6)
- Lactobacillus helveticus (strain DPC 4571): murB (A8YUF1)
- Lactobacillus johnsonii (strain CNCM I-12250 / La1 / NCC 533): murB (Q74K66)
- Lactococcus lactis subsp. cremoris (strain MG1363): murB (A2RKV4)
- Lactococcus lactis subsp. cremoris (strain SK11): murB (Q02Z11)
- Lactococcus lactis subsp. lactis (strain IL1403) (Streptococcus lactis): murB (Q9CGD5)
- Latilactobacillus sakei subsp. sakei (strain 23K) (Lactobacillus sakei subsp. sakei): murB (Q38VZ2)
- Legionella pneumophila (strain Corby): murB (A5IAW3)
- Legionella pneumophila (strain Lens): murB (Q5WTI8)
- Legionella pneumophila (strain Paris): murB (Q5X1S7)
- Legionella pneumophila subsp. pneumophila (strain Philadelphia 1 / ATCC 33152 / DSM 7513): murB (Q5ZSA6)
- Leifsonia xyli subsp. xyli (strain CTCB07): murB (Q6AH30)
- Leptospira borgpetersenii serovar Hardjo-bovis (strain JB197): murB (Q04VG7)
- Leptospira borgpetersenii serovar Hardjo-bovis (strain L550): murB (Q04Y07)
- Leptospira interrogans serogroup Icterohaemorrhagiae serovar Lai (strain 56601): murB (Q8EZC5)
- Leptospira interrogans serogroup Icterohaemorrhagiae serovar copenhageni (strain Fiocruz L1-130): murB (Q72MQ5)
- Leuconostoc mesenteroides subsp. mesenteroides (strain ATCC 8293 / DSM 20343 / BCRC 11652 / CCM 1803 / JCM 6124 / NCDO 523 / NBRC 100496 / NCIMB 8023 / NCTC 12954 / NRRL B-1118 / 37Y): murB (Q03VW0)
- Levilactobacillus brevis (strain ATCC 367 / BCRC 12310 / CIP 105137 / JCM 1170 / LMG 11437 / NCIMB 947 / NCTC 947) (Lactobacillus brevis): murB (Q03SJ8)
- Ligilactobacillus salivarius (strain UCC118) (Lactobacillus salivarius): murB (Q1WSZ5)
- Limosilactobacillus fermentum (strain NBRC 3956 / LMG 18251) (Lactobacillus fermentum): murB (B2GAN2)
- Limosilactobacillus reuteri (strain DSM 20016) (Lactobacillus reuteri): murB (A5VIJ8)
- Limosilactobacillus reuteri subsp. reuteri (strain JCM 1112) (Lactobacillus reuteri): murB (B2G632)
- Listeria innocua serovar 6a (strain ATCC BAA-680 / CLIP 11262): murB (Q92BT5)
- Listeria monocytogenes serotype 4a (strain HCC23): murB (B8DE89)
- Listeria monocytogenes serotype 4b (strain CLIP80459): murB (C1L2X6)
- Listeria monocytogenes serotype 4b (strain F2365): murB (Q71ZQ0)
- Listeria monocytogenes serovar 1/2a (strain ATCC BAA-679 / EGD-e): murB (Q8Y776)
- Listeria welshimeri serovar 6b (strain ATCC 35897 / DSM 20650 / CCUG 15529 / CIP 8149 / NCTC 11857 / SLCC 5334 / V8): murB (A0AIM3)
- Macrococcoides caseolyticum (strain JCSC5402) (Macrococcus caseolyticus): murB (B9EAD2)
- Magnetococcus marinus (strain ATCC BAA-1437 / JCM 17883 / MC-1): murB (A0L5M9)
- Mannheimia succiniciproducens (strain KCTC 0769BP / MBEL55E): murB (Q65WM5)
- Maricaulis maris (strain MCS10) (Caulobacter maris): murB (Q0AMW9)
- Mesorhizobium japonicum (strain LMG 29417 / CECT 9101 / MAFF 303099) (Mesorhizobium loti (strain MAFF 303099)): murB (Q98KB5)
- Methylococcus capsulatus (strain ATCC 33009 / NCIMB 11132 / Bath): murB (Q604V9)
- Methylorubrum extorquens (strain CM4 / NCIMB 13688) (Methylobacterium extorquens): murB (B7KSC5)
- Methylorubrum extorquens (strain PA1) (Methylobacterium extorquens): murB (A9VWV7)
- Methylorubrum populi (strain ATCC BAA-705 / NCIMB 13946 / BJ001) (Methylobacterium populi): murB (B1ZGP6)
- Moorella thermoacetica (strain ATCC 39073 / JCM 9320): murB (Q2RK77)
- Mycobacterium avium (strain 104): murB (A0QLK9)
- Mycobacterium bovis (strain ATCC BAA-935 / AF2122/97): murB (P65461)
- Mycobacterium bovis (strain BCG / Pasteur 1173P2): murB (A1KFV6)
- Mycobacterium bovis (strain BCG / Tokyo 172 / ATCC 35737 / TMC 1019): murB (C1AKG0)
- Mycobacterium leprae (strain Br4923): murB (B8ZT90)
- Mycobacterium leprae (strain TN): murB (Q9CB48)
- Mycobacterium marinum (strain ATCC BAA-535 / M): murB (B2HQU8)
- Mycobacterium sp. (strain JLS): murB (A3PU80)
- Mycobacterium sp. (strain KMS): murB (A1UAM4)
- Mycobacterium sp. (strain MCS): murB (Q1BEB0)
- Mycobacterium tuberculosis (strain ATCC 25177 / H37Ra): murB (A5TZL0)
- Mycobacterium tuberculosis (strain ATCC 25618 / H37Rv): murB (P9WJL9)
- Mycobacterium tuberculosis (strain CDC 1551 / Oshkosh): murB (P9WJL8)
- Mycobacterium ulcerans (strain Agy99): murB (A0PVY7)
- Mycolicibacterium gilvum (strain PYR-GCK) (Mycobacterium gilvum (strain PYR-GCK)): murB (A4T318)
- Mycolicibacterium paratuberculosis (strain ATCC BAA-968 / K-10) (Mycobacterium paratuberculosis): murB (Q73SU8)
- Mycolicibacterium smegmatis (strain ATCC 700084 / mc(2)155) (Mycobacterium smegmatis): murB (A0QQZ3)
- Myxococcus xanthus (strain DK1622): murB (Q1D0T2)
- Neisseria gonorrhoeae (strain ATCC 700825 / FA 1090): murB (Q5F9J9)
- Neisseria meningitidis serogroup A / serotype 4A (strain DSM 15465 / Z2491): murB (Q9JV28)
- Neisseria meningitidis serogroup B (strain ATCC BAA-335 / MC58): murB (Q9K016)
- Neisseria meningitidis serogroup C (strain 053442): murB (A9M3P3)
- Nitratidesulfovibrio vulgaris (strain ATCC 29579 / DSM 644 / CCUG 34227 / NCIMB 8303 / VKM B-1760 / Hildenborough) (Desulfovibrio vulgaris): murB (Q728V0)
- Nitrobacter hamburgensis (strain DSM 10229 / NCIMB 13809 / X14): murB (Q1QNU0)
- Nitrobacter winogradskyi (strain ATCC 25391 / DSM 10237 / CIP 104748 / NCIMB 11846 / Nb-255): murB (Q3STS5)
- Nitrosococcus oceani (strain ATCC 19707 / BCRC 17464 / JCM 30415 / NCIMB 11848 / C-107): murB (Q3J791)
- Nitrosomonas europaea (strain ATCC 19718 / CIP 103999 / KCTC 2705 / NBRC 14298): murB (Q82VS1)
- Nitrosomonas eutropha (strain DSM 101675 / C91 / Nm57): murB (Q0AJE3)
- Nitrosospira multiformis (strain ATCC 25196 / NCIMB 11849 / C 71): murB (Q2Y640)
- Nocardia farcinica (strain IFM 10152): murB (Q5YP42)
- Nostoc punctiforme (strain ATCC 29133 / PCC 73102): murB (B2J718)
- Nostoc sp. (strain PCC 7120 / SAG 25.82 / UTEX 2576): murB (Q8YM74)
- Novosphingobium aromaticivorans (strain ATCC 700278 / DSM 12444 / CCUG 56034 / CIP 105152 / NBRC 16084 / F199): murB (Q2G993)
- Oceanobacillus iheyensis (strain DSM 14371 / CIP 107618 / JCM 11309 / KCTC 3954 / HTE831): murB (Q8ESR4)
- Oleidesulfovibrio alaskensis (strain ATCC BAA-1058 / DSM 17464 / G20) (Desulfovibrio alaskensis): murB (Q313Q1)
- Orientia tsutsugamushi (strain Boryong) (Rickettsia tsutsugamushi): murB (A5CD21)
- Orientia tsutsugamushi (strain Ikeda) (Rickettsia tsutsugamushi): murB (B3CSQ9)
- Paraburkholderia phymatum (strain DSM 17167 / CIP 108236 / LMG 21445 / STM815) (Burkholderia phymatum): murB (B2JDU4)
- Paraburkholderia phytofirmans (strain DSM 17436 / LMG 22146 / PsJN) (Burkholderia phytofirmans): murB (B2SY64)
- Paraburkholderia xenovorans (strain LB400): murB (Q13UR0)
- Paracoccus denitrificans (strain Pd 1222): murB (A1BAL1)
- Paramagnetospirillum magneticum (strain ATCC 700264 / AMB-1) (Magnetospirillum magneticum): murB (Q2W0H1)
- Parasynechococcus marenigrum (strain WH8102): murB (Q7UA72)
- Parvibaculum lavamentivorans (strain DS-1 / DSM 13023 / NCIMB 13966): murB (A7HVU9)
- Pasteurella multocida (strain Pm70): murB (P57952)
- Pectobacterium atrosepticum (strain SCRI 1043 / ATCC BAA-672) (Erwinia carotovora subsp. atroseptica): murB (Q6DAP0)
- Pediococcus pentosaceus (strain ATCC 25745 / CCUG 21536 / LMG 10740 / 183-1w): murB (Q03GV3)
- Pelagibacter ubique (strain HTCC1062): murB (Q4FPK7)
- Pelobacter propionicus (strain DSM 2379 / NBRC 103807 / OttBd1): murB (A1AU59)
- Pelotomaculum thermopropionicum (strain DSM 13744 / JCM 10971 / SI): murB (A5D143)
- Petrotoga mobilis (strain DSM 10674 / SJ95): murB (A9BJV3)
- Phenylobacterium zucineum (strain HLK1): murB (B4RFG1)
- Photobacterium profundum (strain SS9): murB (Q6LLV2)
- Photorhabdus laumondii subsp. laumondii (strain DSM 15139 / CIP 105565 / TT01) (Photorhabdus luminescens subsp. laumondii): murB (Q7MYE5)
- Polynucleobacter asymbioticus (strain DSM 18221 / CIP 109841 / QLW-P1DMWA-1) (Polynucleobacter necessarius subsp. asymbioticus): murB (A4SVJ6)
- Porphyromonas gingivalis (strain ATCC 33277 / DSM 20709 / CIP 103683 / JCM 12257 / NCTC 11834 / 2561): murB (B2RJV4)
- Porphyromonas gingivalis (strain ATCC BAA-308 / W83): murB (Q7MUY2)
- Prochlorococcus marinus (strain MIT 9303): murB (A2C5M2)
- Prochlorococcus marinus (strain MIT 9313): murB (Q7V9C4)
- Prochlorococcus marinus (strain NATL2A): murB (Q46I41)
- Prochlorococcus marinus (strain SARG / CCMP1375 / SS120): murB (Q7VEJ2)
- Prochlorococcus marinus subsp. pastoris (strain CCMP1986 / NIES-2087 / MED4): murB (Q7V3P9)
- Protochlamydia amoebophila (strain UWE25): murB (Q6MAQ1)
- Pseudoalteromonas atlantica (strain T6c / ATCC BAA-1087): murB (Q15NN9)
- Pseudoalteromonas translucida (strain TAC 125): murB (Q3IJU8)
- Pseudomonas aeruginosa (strain ATCC 15692 / DSM 22644 / CIP 104116 / JCM 14847 / LMG 12228 / 1C / PRS 101 / PAO1): murB (Q9HZM7)
- Pseudomonas fluorescens (strain ATCC BAA-477 / NRRL B-23932 / Pf-5): murB (Q4KFT1)
- Pseudomonas fluorescens (strain Pf0-1): murB (Q3K8J6)
- Pseudomonas putida (strain ATCC 47054 / DSM 6125 / CFBP 8728 / NCIMB 11950 / KT2440): murB (Q88LM5)
- Pseudomonas savastanoi pv. phaseolicola (strain 1448A / Race 6) (Pseudomonas syringae pv. phaseolicola (strain 1448A / Race 6)): murB (Q48L51)
- Pseudomonas syringae pv. syringae (strain B728a): murB (Q4ZVY7)
- Pseudomonas syringae pv. tomato (strain ATCC BAA-871 / DC3000): murB (Q87YF8)
- Pseudothermotoga lettingae (strain ATCC BAA-301 / DSM 14385 / NBRC 107922 / TMO) (Thermotoga lettingae): murB (A8F4M2)
- Psychrobacter arcticus (strain DSM 17307 / VKM B-2377 / 273-4): murB (Q4FT57)
- Psychrobacter cryohalolentis (strain ATCC BAA-1226 / DSM 17306 / VKM B-2378 / K5): murB (Q1QAQ4)
- Psychrobacter sp. (strain PRwf-1): murB (A5WDI5)
- Ralstonia nicotianae (strain ATCC BAA-1114 / GMI1000) (Ralstonia solanacearum): murB (Q8XWC4)
- Rhizobium etli (strain ATCC 51251 / DSM 11541 / JCM 21823 / NBRC 15573 / CFN 42): murB (Q2K6C3)
- Rhizobium etli (strain CIAT 652): murB (B3PTV8)
- Rhizobium johnstonii (strain DSM 114642 / LMG 32736 / 3841) (Rhizobium leguminosarum bv. viciae): murB (Q1ME35)
- Rhizobium leguminosarum bv. trifolii (strain WSM2304): murB (B5ZWJ2)
- Rhizobium meliloti (strain 1021) (Ensifer meliloti) (Sinorhizobium meliloti): murB (Q92NM1)
- Rhizobium rhizogenes (strain K84 / ATCC BAA-868) (Agrobacterium radiobacter): murB (B9JH49)
- Rhizorhabdus wittichii (strain DSM 6014 / CCUG 31198 / JCM 15750 / NBRC 105917 / EY 4224 / RW1) (Sphingomonas wittichii): murB (A5VDC3)
- Rhodopirellula baltica (strain DSM 10527 / NCIMB 13988 / SH1): murB (Q7UVF9)
- Rhodopseudomonas palustris (strain ATCC BAA-98 / CGA009): murB (P61616)
- Rhodopseudomonas palustris (strain BisA53): murB (Q07PT0)
- Rhodopseudomonas palustris (strain BisB18): murB (Q211U0)
- Rhodopseudomonas palustris (strain BisB5): murB (Q133X3)
- Rhodopseudomonas palustris (strain HaA2): murB (Q2IYK4)
- Rhodopseudomonas palustris (strain TIE-1): murB (B3QFM9)
- Rhodospirillum rubrum (strain ATCC 11170 / ATH 1.1.1 / DSM 467 / LMG 4362 / NCIMB 8255 / S1): murB (Q2RVU6)
- Rickettsia akari (strain Hartford): murB (A8GMP7)
- Rickettsia bellii (strain OSU 85-389): murB (A8GW95)
- Rickettsia bellii (strain RML369-C): murB (Q1RHX1)
- Rickettsia canadensis (strain McKiel): murB (A8EXZ7)
- Rickettsia conorii (strain ATCC VR-613 / Malish 7): murB (Q92IT8)
- Rickettsia felis (strain ATCC VR-1525 / URRWXCal2) (Rickettsia azadi): murB (Q4UKP0)
- Rickettsia massiliae (strain Mtu5): murB (A8F109)
- Rickettsia peacockii (strain Rustic): murB (C4K125)
- Rickettsia prowazekii (strain Madrid E): murB (Q9ZDS7)
- Rickettsia rickettsii (strain Iowa): murB (B0BWS1)
- Rickettsia rickettsii (strain Sheila Smith): murB (A8GRC0)
- Rickettsia typhi (strain ATCC VR-144 / Wilmington): murB (Q68XC1)
- Roseobacter denitrificans (strain ATCC 33942 / OCh 114) (Erythrobacter sp. (strain OCh 114)) (Roseobacter denitrificans): murB (Q163J3)
- Rubrobacter xylanophilus (strain DSM 9941 / JCM 11954 / NBRC 16129 / PRD-1): murB (Q1ASA8)
- Ruegeria pomeroyi (strain ATCC 700808 / DSM 15171 / DSS-3) (Silicibacter pomeroyi): murB (Q5LU58)
- Ruegeria sp. (strain TM1040) (Silicibacter sp.): murB (Q1GIU8)
- Saccharopolyspora erythraea (strain ATCC 11635 / DSM 40517 / JCM 4748 / NBRC 13426 / NCIMB 8594 / NRRL 2338): murB (A4FQ15)
- Salinispora arenicola (strain CNS-205): murB (A8LZF8)
- Salmonella choleraesuis (strain SC-B67): murB (Q57H81)
- Salmonella paratyphi A (strain ATCC 9150 / SARB42): murB (Q5PK78)
- Salmonella typhi: murB (Q8Z316)
- Salmonella typhimurium (strain LT2 / SGSC1412 / ATCC 700720): murB (P37417)
- Shewanella baltica (strain OS195): murB (A9KW85)
- Shewanella oneidensis (strain ATCC 700550 / JCM 31522 / CIP 106686 / LMG 19005 / NCIMB 14063 / MR-1): murB (Q8EK85)
- Shewanella sediminis (strain HAW-EB3): murB (A8G1G4)
- Shewanella sp. (strain ANA-3): murB (A0KRK7)
- Shewanella sp. (strain MR-4): murB (Q0HNV5)
- Shewanella sp. (strain MR-7): murB (Q0I0C3)
- Shigella boydii serotype 4 (strain Sb227): murB (Q31U21)
- Shigella dysenteriae serotype 1 (strain Sd197): murB (Q32AE8)
- Shigella flexneri: murB (Q83PC7)
- Shigella sonnei (strain Ss046): murB (Q3YV08)
- Shouchella clausii (strain KSM-K16) (Alkalihalobacillus clausii): murB (Q5WAV8)
- Sinorhizobium fredii (strain NBRC 101917 / NGR234): murB (C3MEM7)
- Sinorhizobium medicae (strain WSM419) (Ensifer medicae): murB (A6UB83)
- Solibacter usitatus (strain Ellin6076): murB (Q01NJ5)
- Sphingopyxis alaskensis (strain DSM 13593 / LMG 18877 / RB2256) (Sphingomonas alaskensis): murB (Q1GRY1)
- Staphylococcus aureus: murB (P61431)
- Staphylococcus aureus (strain COL): murB (Q5HHT2)
- Staphylococcus aureus (strain JH1): murB (A6TZL7)
- Staphylococcus aureus (strain JH9): murB (A5IQU2)
- Staphylococcus aureus (strain MRSA252): murB (Q6GIQ3)
- Staphylococcus aureus (strain MSSA476): murB (Q6GB92)
- Staphylococcus aureus (strain MW2): murB (P61432)
- Staphylococcus aureus (strain Mu3 / ATCC 700698): murB (A7WZM9)
- Staphylococcus aureus (strain Mu50 / ATCC 700699): murB (P65462)
- Staphylococcus aureus (strain N315): murB (P65463)
- Staphylococcus aureus (strain NCTC 8325 / PS 47): murB (Q2G069)
- Staphylococcus aureus (strain Newman): murB (A6QF47)
- Staphylococcus aureus (strain USA300 / TCH1516): murB (A8Z012)
- Staphylococcus aureus (strain USA300): murB (Q2FIQ3)
- Staphylococcus aureus (strain bovine RF122 / ET3-1): murB (Q2YSJ1)
- Staphylococcus carnosus (strain TM300): murB (B9DJN5)
- Staphylococcus epidermidis (strain ATCC 12228 / FDA PCI 1200): murB (Q8CPZ7)
- Staphylococcus epidermidis (strain ATCC 35984 / DSM 28319 / BCRC 17069 / CCUG 31568 / BM 3577 / RP62A): murB (Q5HQZ1)
- Staphylococcus haemolyticus (strain JCSC1435): murB (Q4L4G3)
- Staphylococcus saprophyticus subsp. saprophyticus (strain ATCC 15305 / DSM 20229 / NCIMB 8711 / NCTC 7292 / S-41): murB (Q49VT7)
- Streptococcus agalactiae serotype III (strain NEM316): murB (P65464)
- Streptococcus agalactiae serotype Ia (strain ATCC 27591 / A909 / CDC SS700): murB (Q3K0Y5)
- Streptococcus agalactiae serotype V (strain ATCC BAA-611 / 2603 V/R): murB (P65465)
- Streptococcus equi subsp. equi (strain 4047): murB (C0MA63)
- Streptococcus equi subsp. zooepidemicus (strain H70): murB (C0MEX9)
- Streptococcus gordonii (strain Challis / ATCC 35105 / BCRC 15272 / CH1 / DL1 / V288): murB (A8AWE3)
- Streptococcus mutans serotype c (strain ATCC 700610 / UA159): murB (Q8DUF8)
- Streptococcus pneumoniae (strain 70585): murB (C1C7Z0)
- Streptococcus pneumoniae (strain ATCC 700669 / Spain 23F-1): murB (B8ZKN7)
- Streptococcus pneumoniae (strain ATCC BAA-255 / R6): murB (P65467)
- Streptococcus pneumoniae (strain CGSP14): murB (B2IQK6)
- Streptococcus pneumoniae (strain Hungary19A-6): murB (B1ICI9)
- Streptococcus pneumoniae (strain JJA): murB (C1CEX8)
- Streptococcus pneumoniae (strain P1031): murB (C1CL98)
- Streptococcus pneumoniae (strain Taiwan19F-14): murB (C1CQW7)
- Streptococcus pneumoniae serotype 19F (strain G54): murB (B5E5P6)
- Streptococcus pneumoniae serotype 2 (strain D39 / NCTC 7466): murB (Q04JV9)
- Streptococcus pneumoniae serotype 4 (strain ATCC BAA-334 / TIGR4): murB (P65466)
- Streptococcus pyogenes serotype M1: murB (Q99ZS9)
- Streptococcus pyogenes serotype M12 (strain MGAS2096): murB (Q1JBV7)
- Streptococcus pyogenes serotype M12 (strain MGAS9429): murB (Q1JLT8)
- Streptococcus pyogenes serotype M18 (strain MGAS8232): murB (Q8P150)
- Streptococcus pyogenes serotype M2 (strain MGAS10270): murB (Q1JGY8)
- Streptococcus pyogenes serotype M28 (strain MGAS6180): murB (Q48TP5)
- Streptococcus pyogenes serotype M3 (strain ATCC BAA-595 / MGAS315): murB (P0DC48)
- Streptococcus pyogenes serotype M3 (strain SSI-1): murB (P0DC49)
- Streptococcus pyogenes serotype M4 (strain MGAS10750): murB (Q1J6Q7)
- Streptococcus pyogenes serotype M49 (strain NZ131): murB (B5XLF2)
- Streptococcus pyogenes serotype M5 (strain Manfredo): murB (A2REL5)
- Streptococcus pyogenes serotype M6 (strain ATCC BAA-946 / MGAS10394): murB (Q5XCA5)
- Streptococcus sanguinis (strain SK36): murB (A3CMQ6)
- Streptococcus suis (strain 05ZYH33): murB (A4VUI1)
- Streptococcus suis (strain 98HAH33): murB (A4W0S3)
- Streptococcus thermophilus (strain ATCC BAA-250 / LMG 18311): murB (Q5M396)
- Streptococcus thermophilus (strain ATCC BAA-491 / LMD-9): murB (Q03JH0)
- Streptococcus thermophilus (strain CNRZ 1066): murB (Q5LYN3)
- Streptococcus uberis (strain ATCC BAA-854 / 0140J): murB (B9DRZ6)
- Streptomyces avermitilis (strain ATCC 31267 / DSM 46492 / JCM 5070 / NBRC 14893 / NCIMB 12804 / NRRL 8165 / MA-4680): murB (Q82DR4)
- Streptomyces coelicolor (strain ATCC BAA-471 / A3(2) / M145): murB (Q9L0L7)
- Symbiobacterium thermophilum (strain DSM 24528 / JCM 14929 / IAM 14863 / T): murB1 (Q67RL6), murB2 (Q67Q47)
- Synechococcus elongatus (strain ATCC 33912 / PCC 7942 / FACHB-805) (Anacystis nidulans R2): murB (P95837)
- Synechococcus sp. (strain ATCC 27144 / PCC 6301 / SAUG 1402/1) (Anacystis nidulans): murB (Q5MZH9)
- Synechococcus sp. (strain CC9311): murB (Q0IE56)
- Synechococcus sp. (strain CC9605): murB (Q3ANM5)
- Synechococcus sp. (strain JA-3-3Ab) (Cyanobacteria bacterium Yellowstone A-Prime): murB (Q2JTH4)
- Synechococcus sp. (strain RCC307): murB (A5GPX0)
- Synechococcus sp. (strain WH7803): murB (A5GHN8)
- Synechocystis sp. (strain ATCC 27184 / PCC 6803 / Kazusa): murB (P74529)
- Syntrophobacter fumaroxidans (strain DSM 10017 / MPOB): murB (A0LNZ0)
- Syntrophomonas wolfei subsp. wolfei (strain DSM 2245B / Goettingen): murB (Q0AY75)
- Syntrophotalea carbinolica (strain DSM 2380 / NBRC 103641 / GraBd1) (Pelobacter carbinolicus): murB (Q3A2G8)
- Syntrophus aciditrophicus (strain SB): murB (Q2LR56)
- Thermobifida fusca (strain YX): murB (Q47LH5)
- Thermosipho melanesiensis (strain DSM 12029 / CIP 104789 / BI429): murB (A6LN73)
- Thermosynechococcus vestitus (strain NIES-2133 / IAM M-273 / BP-1): murB (Q8DLV6)
- Thermotoga maritima (strain ATCC 43589 / DSM 3109 / JCM 10099 / NBRC 100826 / MSB8): murB (Q9X239)
- Thermotoga petrophila (strain ATCC BAA-488 / DSM 13995 / JCM 10881 / RKU-1): murB (A5ILF5)
- Thermotoga sp. (strain RQ2): murB (B1LAW8)
- Thermus thermophilus (strain ATCC 27634 / DSM 579 / HB8): murB (Q5SJC8)
- Thermus thermophilus (strain ATCC BAA-163 / DSM 7039 / HB27): murB (Q72JP7)
- Thiobacillus denitrificans (strain ATCC 25259 / T1): murB (Q3SMH1)
- Treponema denticola (strain ATCC 35405 / DSM 14222 / CIP 103919 / JCM 8153 / KCTC 15104): murB (Q73RJ5)
- Treponema pallidum (strain DSM 117211 / Nichols): murB (O83128)
- Trichlorobacter lovleyi (strain ATCC BAA-1151 / DSM 17278 / SZ) (Geobacter lovleyi): murB (B3E3Y0)
- Trichormus variabilis (strain ATCC 29413 / PCC 7937) (Anabaena variabilis): murB (Q3MAP7)
- Tropheryma whipplei (strain TW08/27) (Whipple's bacillus): murB (Q83HA7)
- Tropheryma whipplei (strain Twist) (Whipple's bacillus): murB (Q83FK5)
- Vibrio cholerae serotype O1 (strain ATCC 39315 / El Tor Inaba N16961): murB (Q9KV40)
- Vibrio cholerae serotype O1 (strain ATCC 39541 / Classical Ogawa 395 / O395): murB (A5F3P9)
- Vibrio parahaemolyticus serotype O3:K6 (strain RIMD 2210633): murB (Q87KP5)
- Vibrio vulnificus (strain CMCP6): murB (Q8DD33)
- Vibrio vulnificus (strain YJ016): murB (Q7MGQ8)
- Wigglesworthia glossinidia brevipalpis: murB (Q8D243)
- Wolbachia pipientis subsp. Culex pipiens (strain wPip): murB (B3CPS8)
- Wolbachia pipientis wMel: murB (Q73HL4)
- Wolbachia sp. subsp. Brugia malayi (strain TRS): murB (Q5GRK8)
- Wolbachia sp. subsp. Drosophila simulans (strain wRi): murB (C0R2M2)
- Xanthomonas campestris pv. campestris (strain 8004): murB (Q4UTX4)
- Xanthomonas campestris pv. campestris (strain ATCC 33913 / DSM 3586 / NCPPB 528 / LMG 568 / P 25): murB (Q8P9R1)
- Xanthomonas campestris pv. campestris (strain B100): murB (B0RTS4)
- Xanthomonas citri pv. citri (strain 306): murB (Q8PLJ3)
- Xanthomonas euvesicatoria pv. vesicatoria (strain 85-10) (Xanthomonas campestris pv. vesicatoria): murB (Q3BUJ8)
- Xanthomonas oryzae pv. oryzae (strain KACC10331 / KXO85): murB (Q5H0N1)
- Xanthomonas oryzae pv. oryzae (strain MAFF 311018): murB (Q2P3M1)
- Xanthomonas oryzae pv. oryzae (strain PXO99A): murB (B2SLC0)
- Xylella fastidiosa (strain 9a5c): murB (Q9PAE6)
- Xylella fastidiosa (strain M12): murB (B0U5I2)
- Xylella fastidiosa (strain M23): murB (B2I9T6)
- Xylella fastidiosa (strain Temecula1 / ATCC 700964): murB (Q87A76)
- Yersinia pestis: murB (Q8ZAN4)
- Yersinia pseudotuberculosis serotype I (strain IP32953): murB (Q66FR3)
- Zymomonas mobilis subsp. mobilis (strain ATCC 31821 / ZM4 / CP4): murB (Q9RNM8)
